Type: metabolite

Targets:
1. GPR17 [Gpr17] (agonist; pEC50 7.2; mouse; PMID 18974869)
2. GPR17 [GPR17] (agonist; pEC50 6.0-8.9; human; PMID 20148890, 16990797)
3. P2Y14 receptor [P2ry14] (agonist, full agonist; pEC50 7.6; mouse; PMID 11735218)
4. P2Y14 receptor [P2RY14] (agonist, full agonist; pEC50 7.0; human; PMID 10753868)
5. P2Y14 receptor [P2ry14] (agonist, full agonist; pEC50 7.1; rat; PMID 11735218)

Ligand: UDP-galactose